One subsystem of iECIAI1_1343, a genome-scale metabolic model of Escherichia coli IAI1: 1 reaction and 1 gene.
The model file names no subsystems; reactions are grouped by the subsystem or pathway that their identifiers have in BiGG, VMH, KEGG or MetaCyc, so a group may be only a fragment of its pathway.

1. Cyanide sulfurtransferase, EC 2.8.1.1
   Hydrogen cyanide + Thiosulfate -> H+ + Sulfite + Thiocyanate  (cytosol)
   Genes: glpE [ECIAI1_3568]

Subsystem: Sulfite metabolism